Betaine biosynthesis via choline pathway in Stenotrophomonas maltophilia (strain R551-3)

Class: Amine and polyamine biosynthesis

Regulator: HTH-type transcriptional regulator BetI, gene betI (Smal_1834), UniProt B4SHW1
  Function: Repressor involved in the biosynthesis of the osmoprotectant glycine betaine. It represses transcription of the choline transporter BetT and the genes of BetAB involved in the synthesis of glycine betaine (By similarity).

Sub-pathway: betaine aldehyde from choline (cytochrome c reductase route)
Step 1 of 1: Oxygen-dependent choline dehydrogenase, gene betA (Smal_1832), UniProt B4SHV9, EC 1.1.99.1, 1.2.1.8
  choline + A = betaine aldehyde + AH2 [RHEA:17433]
  betaine aldehyde + NAD(+) + H2O = glycine betaine + NADH + 2 H(+) [RHEA:15305]
  Cofactors: FAD
  Function: Involved in the biosynthesis of the osmoprotectant glycine betaine. Catalyzes the oxidation of choline to betaine aldehyde and betaine aldehyde to glycine betaine at the same rate.
  Evidence for the pathway: by sequence model

Sub-pathway: betaine from betaine aldehyde
Step 1 of 1: Betaine aldehyde dehydrogenase, gene betB (Smal_1833), UniProt B4SHW0, EC 1.2.1.8
  betaine aldehyde + NAD(+) + H2O => glycine betaine + NADH + 2 H(+) [RHEA:15305]
  Cofactors: K(+)
  Evidence for the pathway: by sequence model
